# neurexin
Organism: Homo sapiens
Source: Surfaceome, functional category of intercellular communication
Parent category: receptor

Members (3):
1. NRXN1, NRXN2, NRXN3